5-methoxycarbonylmethyl-2-thiouridine-tRNA biosynthesis in Chlamydomonas reinhardtii (Chlamydomonas smithii)

Class: tRNA modification

Member: Cytoplasmic tRNA 2-thiolation protein 1, gene NCS6, UniProt A8JF71, EC 2.7.7.-
  Location: Cytoplasm
  Function: Plays a central role in 2-thiolation of mcm(5)S(2)U at tRNA wobble positions of tRNA(Lys), tRNA(Glu) and tRNA(Gln). Directly binds tRNAs and probably acts by catalyzing adenylation of tRNAs, an intermediate required for 2-thiolation. It is unclear whether it acts as a sulfurtransferase that transfers sulfur from thiocarboxylated URM1 onto the uridine of tRNAs at wobble position.
  Evidence for the pathway: by sequence model
Member: Ubiquitin-related modifier 1 homolog, gene URM1, UniProt A8IC48
  Location: Cytoplasm
  Function: Acts as a sulfur carrier required for 2-thiolation of mcm(5)S(2)U at tRNA wobble positions of cytosolic tRNA(Lys), tRNA(Glu) and tRNA(Gln). Serves as sulfur donor in tRNA 2-thiolation reaction by being thiocarboxylated (-COSH) at its C-terminus by MOCS3. The sulfur is then transferred to tRNA to form 2-thiolation of mcm(5)S(2)U. Also acts as a ubiquitin-like protein (UBL) that is covalently conjugated via an isopeptide bond to lysine residues of target proteins. The thiocarboxylated form serves as substrate for conjugation and oxidative stress specifically induces the formation of UBL-protein conjugates.
  Evidence for the pathway: by sequence model
